Internalization and degradation/recycling of muscarinic (M) receptors in a clathrin-dependent or -independent pathway
Role of Muscarinic Acetylcholine Receptors in Breast Cancer: Design of Metronomic Chemotherapy. María E. Sales, et al. Curr Clin Pharmacol. 2019 Dec;14(2):91-100. PMC7011678, Fig. (1)

Mechanisms of internalization and degradation/recycling of muscarinic (M) receptors in a clathrin-dependent or -independent pathway. The binding of acetylcholine (ACh) to different M subtypes besides triggering M receptors signaling leads to the activation of β-arrestins and the recycling of receptors by two different mechanisms. G-protein receptor kinases (GRK); ADP-ribosylation factor 6 (ARF6); GTPase activating protein (GAP). (A higher resolution / colour version of this figure is available in the electronic copy of the article).

Candidate Homo sapiens genes, from OCR of the figure and alias matching: PDE6C, FGFR3, SAG, ARF6, RASA1
